Organism: Drosophila willistoni (Fruit fly)

Sub-pathway: AMP from IMP
Step 1 of 2: Adenylosuccinate synthetase, gene GK22693, UniProt B4NFS5, EC 6.3.4.4
  IMP + L-aspartate + GTP = N(6)-(1,2-dicarboxyethyl)-AMP + GDP + phosphate + 2 H(+) [RHEA:15753]
  Cofactors: Mg(2+)
  Location: Cytoplasm
  Function: Plays an important role in the de novo pathway and in the salvage pathway of purine nucleotide biosynthesis. Catalyzes the first committed step in the biosynthesis of AMP from IMP (By similarity).
  Evidence for the pathway: by sequence model

Pathway: AMP biosynthesis via de novo pathway (purine metabolism) in Drosophila willistoni (Fruit fly).
